Schematic representation of the JAK-STAT signaling pathway
Comprehensive estimation of input signals and dynamics in biochemical reaction networks. M. Schelker, et al. Bioinformatics. 2012 Sep 15;28(18):i529-i534. PMC3436820, F3

Schematic representation of the JAK-STAT signaling pathway. The phosphorylated Erythropoietin receptor (pEpoR) acts as input for the signaling cascade and induces phosphorylation of STAT5. Phosphorylated STAT5 (pSTAT5) then dimerizes (pSTAT52) and translocates to the nucleus (npSTAT52). There it can act as transcription factor and thereby induce protein synthesis. Furthermore, with some delay τ, the pSTAT5 dimers dissociate to unphosphorylated STAT5 monomers and translocate back to the cytoplasm. (Figure adapted from ))
